Signaling in Macrophage Activation (SBML model, repository sybila/biodivine-boolean-models) (part 4 of 4)

Publication: PMID 18433497

BACKGROUND: The complex yet flexible cellular response to pathogens is orchestrated by the interaction of multiple signalling and metabolic pathways. The molecular regulation of this response has been studied in great detail but comprehensive and unambiguous diagrams describing these events are generally unavailable. Four key signalling cascades triggered early-on in the innate immune response are the toll-like receptor, interferon, NF-kappaB and apoptotic pathways, which co-operate to defend cells against a given pathogen. However, these pathways are commonly viewed as separate entities rather than an integrated network of molecular interactions. RESULTS: Here we describe the construction of a logically represented pathway diagram which attempts to integrate these four pathways central to innate immunity using a modified version of the Edinburgh Pathway Notation. The pathway map is available in a number of electronic formats and editing is supported by yEd graph editor software. CONCLUSION: The map presents a powerful visual aid for interpreting the available pathway interaction knowledge and underscores the valuable contribution well constructed pathway diagrams make to communicating large amounts of molecular interaction data. Furthermore, we discuss issues with the limitations and scalability of pathways presented in this fashion, explore options for automated layout of large pathway networks and demonstrate how such maps can aid the interpretation of functional studies.

- IRAK1 [cytosol]: level 1 if S_305 = 1; otherwise 0
   inputs: External_Activator [extracellular] (activates)
- IRF8 [cytosol]: level 1 if S_66 = 1 or S_78 = 1; otherwise 0
   inputs: IRF1_IRF1nucleus [cytosol] (activates), IRF2 [cytosol] (activates)
- TLR7_MYD88_TRAF6_IRF5 [cytosol]: level 1 if S_36 = 1 and S_80 = 1 and S_149 = 1 and not (S_170 = 1); otherwise 0
   inputs: IRF5 [cytosol] (inhibits), TRAF6 [cytosol] (activates), TLR7_TLR7 [cytosol] (activates), MYD88 [cytosol] (activates)
- LPS [cytosol]: level 1 if S_121 = 1; otherwise 0
   inputs: Bacteria [extracellular] (activates)
- Apoptosis [cytosol]: level 1 if S_179 = 1 or S_88 = 1 or S_99 = 1 or S_91 = 1; otherwise 0
   inputs: Cell_Shrinkage [cytosol] (activates), DNA_Fragmentation [cytosol] (activates), Inactive_DNA_Repair [cytosol] (activates), Inactivation_of_Protein_Synthesis [cytosol] (activates)
- DFFA [cytosol]: level 1 if S_305 = 1; otherwise 0
   inputs: External_Activator [extracellular] (activates)
- STAT1_STAT1_IRF9nucleus [cytosol]: level 1 if S_293 = 1; otherwise 0
   inputs: STAT1_STAT1_IRF9cytoplasm [cytosol] (activates)
- IFNAgene [cytosol]: level 1 if S_213 = 1 or S_54 = 1 or S_39 = 1 or S_173 = 1 or S_66 = 1 or S_144 = 1 or S_18 = 1 or S_10 = 1; otherwise 0
   inputs: ISGF3nucleus [cytosol] (activates), IRF1_IRF1nucleus [cytosol] (activates), IRF3_IRF3nucleus [cytosol] (activates), IRF5_IRF5nucleus [cytosol] (activates), IRF3_IRF7nucleus [cytosol] (activates), IRF7_IRF7nucleus [cytosol] (activates), STAT1_STAT1_IRF9nucleus [cytosol] (activates), IRF3_IRF5nucleus [cytosol] (activates), IRF2 [cytosol] (inhibits)
- CYCSmytochondria [cytosol]: level 1 if S_315 = 1; otherwise 0
   inputs: Mitochondrial_Activator [extracellular] (activates)
- BCL2 [cytosol]: level 1 if S_315 = 1; otherwise 0
   inputs: Mitochondrial_Activator [extracellular] (activates)
- MYD88 [cytosol]: level 1 if S_305 = 1; otherwise 0
   inputs: External_Activator [extracellular] (activates)
- OAS1gene [cytosol]: level 1 if S_39 = 1 or S_139 = 1 or S_173 = 1 or S_66 = 1; otherwise 0
   inputs: IRF8 [cytosol] (activates), ISGF3nucleus [cytosol] (activates), IRF1_IRF1nucleus [cytosol] (activates), IRF5_IRF5nucleus [cytosol] (activates)
- IRF7_IRF7cytoplasm [cytosol]: level 1 if S_64 = 1; otherwise 0
   inputs: IRF7 [cytosol] (activates)
- STAT1_STAT1nucleus_p1 [cytosol]: level 1 if S_22 = 1; otherwise 0
   inputs: STAT1_STAT1cytoplasm [cytosol] (activates)
- ProCASP2 [cytosol]: level 1 if S_305 = 1; otherwise 0
   inputs: External_Activator [extracellular] (activates)
- CASP3nucleus [cytosol]: level 1 if S_86 = 1; otherwise 0
   inputs: CASP3cytoplasm [cytosol] (activates)
- EIF2AK2gene [cytosol]: level 1 if S_66 = 1 or S_173 = 1; otherwise 0
   inputs: ISGF3nucleus [cytosol] (activates), IRF1_IRF1nucleus [cytosol] (activates)
- STAT1 [cytosol]: level 1 if S_82 = 1; otherwise 0
   inputs: IFNGR [cytosol] (activates)
- CD40 [cytosol]: level 1 if S_305 = 1; otherwise 0
   inputs: External_Activator [extracellular] (activates)
- IRF5_IRF7cytoplasm [cytosol]: level 1 if S_170 = 1; otherwise 0
   inputs: IRF5 [cytosol] (activates)
- cLMNA [cytosol]: level 1 if S_5 = 1 and S_8 = 1; otherwise 0
   inputs: CASP6nucleus [cytosol] (activates), LMNA [cytosol] (activates)
- TLR3_TICAM1_TICAM2_RIPK1 [cytosol]: level 1 if S_12 = 1 and S_300 = 1; otherwise 0
   inputs: TLR3_TICAM1_TICAM2 [cytosol] (activates), RIPK1 [cytosol] (activates)
- EIF2S1 [cytosol]: level 1 if S_155 = 1; otherwise 0
   inputs: EIF2AK2gene [cytosol] (activates)
- Fragmented_DNAnucleus [cytosol]: level 1 if S_84 = 1 and (S_277 = 1 or S_74 = 1); otherwise 0
   inputs: DNA [cytosol] (activates), PDCD8nucleus [cytosol] (activates), ENDOGnucleus [cytosol] (activates)
- IRF4 [cytosol]: level 1 if S_305 = 1; otherwise 0
   inputs: External_Activator [extracellular] (activates)
- HIST2H4gene [cytosol]: level 1 if S_78 = 1 or S_66 = 1; otherwise 0
   inputs: IRF1_IRF1nucleus [cytosol] (activates), IRF2 [cytosol] (activates)
- CBP [cytosol]: level 1 if S_129 = 1 and S_29 = 1; otherwise 0
   inputs: EP300 [cytosol] (activates), CREBBP [cytosol] (activates)
- DIABLOcytoplasm [cytosol]: level 1 if S_222 = 1 and (S_70 = 1 or S_278 = 1 or S_263 = 1); otherwise 0
   inputs: BAK1 [cytosol] (activates), tBID [cytosol] (activates), DIABLOmitochondria [cytosol] (activates), BAX [cytosol] (activates)
- BAK1gene [cytosol]: level 1 if S_39 = 1; otherwise 0
   inputs: IRF5_IRF5nucleus [cytosol] (activates)
- STAT1_STAT1nucleus_p2 [cytosol]: level 1 if S_152 = 1; otherwise 0
   inputs: PTP [cytosol] (inhibits), STAT1_STAT1nucleus_p1 [cytosol] (activates)
- IRF5 [cytosol]: level 1 if S_140 = 1 or S_120 = 1 or S_234 = 1; otherwise 0
   inputs: TLR9_MYD88_TRAF6_IRF5 [cytosol] (activates), Virus [extracellular] (activates), TLR7_MYD88_TRAF6_IRF5 [cytosol] (activates)
- TLR2_TLR6_TOLLIP_MYD88_IRAK1_IRAK4 [cytosol]: level 1 if S_14 = 1 and S_69 = 1 and S_27 = 1 and S_137 = 1 and S_149 = 1; otherwise 0
   inputs: IRAK4 [cytosol] (activates), TLR2_TLR6 [cytosol] (activates), TOLLIP [cytosol] (activates), IRAK1 [cytosol] (activates), MYD88 [cytosol] (activates)
- Ub [cytosol]: level 1 if S_305 = 1; otherwise 0
   inputs: External_Activator [extracellular] (activates)
- ISGF3nucleus [cytosol]: level 1 if S_195 = 1; otherwise 0
   inputs: ISGF3cytoplasm [cytosol] (activates)
- IRAK2 [cytosol]: level 1 if S_305 = 1; otherwise 0
   inputs: External_Activator [extracellular] (activates)
- PLSCR1gene [cytosol]: level 1 if S_39 = 1; otherwise 0
   inputs: IRF5_IRF5nucleus [cytosol] (activates)
- CXCL11gene [cytosol]: level 1 if S_39 = 1; otherwise 0
   inputs: IRF5_IRF5nucleus [cytosol] (activates)
- IRF3_IRF7cytoplasm [cytosol]: level 1 if S_316 = 1 and S_64 = 1; otherwise 0
   inputs: IRF7 [cytosol] (activates), IRF3 [cytosol] (activates)
- STAT1gene [cytosol]: level 1 if S_66 = 1; otherwise 0
   inputs: IRF1_IRF1nucleus [cytosol] (activates)
- DNA_Fragmentation [cytosol]: level 1 if S_162 = 1 or S_204 = 1; otherwise 0
   inputs: Fragmented_DNAnucleus [cytosol] (activates), IDFFA [cytosol] (activates)
- NFKB2p100_RELB_Ub [cytosol]: level 1 if S_294 = 1 and S_172 = 1; otherwise 0
   inputs: Ub [cytosol] (activates), NFKB2p100_RELBcytoplasm [cytosol] (activates)
- TNFRSF1A [cytosol]: level 1 if S_305 = 1; otherwise 0
   inputs: External_Activator [extracellular] (activates)
- EIF2AK2cytoplasm [cytosol]: level 1 if S_20 = 1; otherwise 0
   inputs: dsRNA [cytosol] (activates)
- TLR6 [cytosol]: level 1 if S_305 = 1; otherwise 0
   inputs: External_Activator [extracellular] (activates)
- IRF3_IRF3cytoplasm [cytosol]: level 1 if S_316 = 1; otherwise 0
   inputs: IRF3 [cytosol] (activates)
- G1P2gene [cytosol]: level 1 if S_66 = 1 and S_139 = 1 and S_163 = 1 and S_261 = 1 or S_78 = 1 and S_139 = 1 and S_163 = 1 and S_261 = 1 or S_173 = 1 or S_166 = 1 and (S_10 = 1 or S_54 = 1); otherwise 0
   inputs: IRF8 [cytosol] (activates), IRF1_IRF1nucleus [cytosol] (activates), ISGF3nucleus [cytosol] (activates), IRF3_IRF3nucleus [cytosol] (activates), CBP [cytosol] (activates), IRF3_IRF7nucleus [cytosol] (activates), IRF4 [cytosol] (activates), SPI1 [cytosol] (activates), IRF2 [cytosol] (activates)
- TNFRSF10A [cytosol]: level 1 if S_305 = 1; otherwise 0
   inputs: External_Activator [extracellular] (activates)
- IFNAR2 [cytosol]: level 1 if S_305 = 1; otherwise 0
   inputs: External_Activator [extracellular] (activates)
- TLR5_MYD88_IRAK1_IRAK4_TRAF6 [cytosol]: level 1 if S_287 = 1 and S_80 = 1; otherwise 0
   inputs: TRAF6 [cytosol] (activates), TLR5_MYD88_IRAK1_IRAK4 [cytosol] (activates)
- TP53cytoplasm [cytosol]: level 1 if S_244 = 1; otherwise 0
   inputs: EIF2AK2_PRKRA [cytosol] (activates)
- Proteasome [cytosol]: level 1 if S_305 = 1; otherwise 0
   inputs: External_Activator [extracellular] (activates)
- Flagellin [cytosol]: level 1 if S_121 = 1; otherwise 0
   inputs: Bacteria [extracellular] (activates)
- IKBKE [cytosol]: level 1 if S_305 = 1; otherwise 0
   inputs: External_Activator [extracellular] (activates)
- ProCASP10 [cytosol]: level 1 if S_305 = 1; otherwise 0
   inputs: External_Activator [extracellular] (activates)
- ISGF3cytoplasm [cytosol]: level 1 if S_13 = 1 and S_81 = 1; otherwise 0
   inputs: STAT1_STAT2 [cytosol] (activates), IRF9 [cytosol] (activates)
- NFKB2p52_NFKB2p52nucleus [cytosol]: level 1 if S_220 = 1; otherwise 0
   inputs: NFKB2p52_NFKB2p52cytoplasm [cytosol] (activates)
- CASP1 [cytosol]: level 1 if S_79 = 1 and S_260 = 1; otherwise 0
   inputs: ProCASP1 [cytosol] (activates), CASP4 [cytosol] (activates)
- BIRC3gene [cytosol]: level 1 if S_117 = 1; otherwise 0
   inputs: RELAp65_NFBK1p50nucleus [cytosol] (activates)
- HTRA2mitochondria [cytosol]: level 1 if S_315 = 1; otherwise 0
   inputs: Mitochondrial_Activator [extracellular] (activates)
- CASP9 [cytosol]: level 1 if S_55 = 1; otherwise 0
   inputs: CASP6_Activator [extracellular] (activates)
- TNFRSF10B [cytosol]: level 1 if S_305 = 1; otherwise 0
   inputs: External_Activator [extracellular] (activates)
- PRKRA [cytosol]: level 1 if S_305 = 1; otherwise 0
   inputs: External_Activator [extracellular] (activates)
- IDFFA [cytosol]: level 1 if S_143 = 1 and S_154 = 1; otherwise 0
   inputs: DFFA [cytosol] (activates), CASP3nucleus [cytosol] (activates)
- RELA_p65 [cytosol]: level 1 if S_113 = 1; otherwise 0
   inputs: RELA_NFKB1_Activator [extracellular] (activates)
- TNFRSF1B [cytosol]: level 1 if S_305 = 1; otherwise 0
   inputs: External_Activator [extracellular] (activates)
- CASP7cytoplasm [cytosol]: level 1 if S_299 = 1 and (S_296 = 1 or S_306 = 1 or S_45 = 1); otherwise 0
   inputs: ProCASP7 [cytosol] (activates), Apoptosome [cytosol] (activates), CASP10 [cytosol] (activates), BIRC4cytoplasm [cytosol] (inhibits), CASP8 [cytosol] (activates)
- CD40_CD40LG_TRAF3 [cytosol]: level 1 if S_19 = 1 and S_251 = 1; otherwise 0
   inputs: CD40_CD40LG [cytosol] (activates), TRAF3 [cytosol] (activates)
- HSPA1A [cytosol]: level 1 if S_305 = 1; otherwise 0
   inputs: External_Activator [extracellular] (activates)
- BIRC4gene [cytosol]: level 1 if S_117 = 1; otherwise 0
   inputs: RELAp65_NFBK1p50nucleus [cytosol] (activates)
- TLR7 [cytosol]: level 1 if S_305 = 1; otherwise 0
   inputs: External_Activator [extracellular] (activates)
- PRKCZ [cytosol]: level 1 if S_305 = 1; otherwise 0
   inputs: External_Activator [extracellular] (activates)
- IRF3_IRF5nucleus [cytosol]: level 1 if S_307 = 1; otherwise 0
   inputs: IRF3_IRF5cytoplasm [cytosol] (activates)
- FASLG_FAS_FADD_FAF1_DAXX [cytosol]: level 1 if S_218 = 1 and S_24 = 1 and S_92 = 1 and S_35 = 1; otherwise 0
   inputs: DAXX [cytosol] (activates), FADD [cytosol] (activates), FASLG_FAS [cytosol] (activates), FAF1 [cytosol] (activates)
- TNFSF13B_TNFRSF17 [cytosol]: level 1 if S_194 = 1 and S_309 = 1; otherwise 0
   inputs: TNFSF13B [extracellular] (activates), TNFRSF17 [cytosol] (activates)
- PMAIPgene [cytosol]: level 1 if S_39 = 1; otherwise 0
   inputs: IRF5_IRF5nucleus [cytosol] (activates)
- IFIT2gene [cytosol]: level 1 if S_173 = 1 or S_166 = 1 and (S_10 = 1 or S_54 = 1); otherwise 0
   inputs: ISGF3nucleus [cytosol] (activates), IRF3_IRF3nucleus [cytosol] (activates), CBP [cytosol] (activates), IRF3_IRF7nucleus [cytosol] (activates)
- FASLG_FAS [cytosol]: level 1 if S_3 = 1 and S_105 = 1; otherwise 0
   inputs: FAS [cytosol] (activates), FASLG [extracellular] (activates)
- IRF5_IRF7nucleus [cytosol]: level 1 if S_158 = 1; otherwise 0
   inputs: IRF5_IRF7cytoplasm [cytosol] (activates)
- NFKB2p52_NFKB2p52cytoplasm [cytosol]: level 1 if S_123 = 1 and S_190 = 1; otherwise 0
   inputs: Proteasome [cytosol] (activates), NFKB2p100_NFKB2p100_Ub [cytosol] (activates)
- TNF_IKBKG_Complex [cytosol]: level 1 if S_43 = 1 and S_229 = 1 and S_33 = 1 and S_304 = 1; otherwise 0
   inputs: CHUK [cytosol] (activates), TNF_TNFRSF1A_FADD_TRADD_TRAF2_RIPK1 [cytosol] (activates), IKBKB [cytosol] (activates), IKBKG [cytosol] (activates)
- DIABLOmitochondria [cytosol]: level 1 if S_315 = 1; otherwise 0
   inputs: Mitochondrial_Activator [extracellular] (activates)
- BCL2_BAX [cytosol]: level 1 if S_148 = 1 and S_263 = 1; otherwise 0
   inputs: BCL2 [cytosol] (activates), BAX [cytosol] (activates)
- TLR4 [cytosol]: level 1 if S_141 = 1; otherwise 0
   inputs: LPS [cytosol] (activates)
- TICAM2 [cytosol]: level 1 if S_305 = 1; otherwise 0
   inputs: External_Activator [extracellular] (activates)
- TNF_TNFRSF1B_TRAF2 [cytosol]: level 1 if S_107 = 1 and S_34 = 1; otherwise 0
   inputs: TRAF2cytoplasm [cytosol] (activates), TNF_TNFRSF1B [cytosol] (activates)
- TRAF2gene [cytosol]: level 1 if S_117 = 1; otherwise 0
   inputs: RELAp65_NFBK1p50nucleus [cytosol] (activates)
- PTPN2 [cytosol]: level 1 if S_305 = 1; otherwise 0
   inputs: External_Activator [extracellular] (activates)
- CHUK [cytosol]: level 1 if S_305 = 1; otherwise 0
   inputs: External_Activator [extracellular] (activates)
- TP53nucleus [cytosol]: level 1 if S_189 = 1; otherwise 0
   inputs: TP53cytoplasm [cytosol] (activates)
- NFKBIA [cytosol]: level 1 if S_113 = 1 or S_7 = 1; otherwise 0
   inputs: Ub [cytosol] (inhibits), NFKBIA_RELAp65_NFKB1p50 [cytosol] (activates), RELA_NFKB1_Activator [extracellular] (activates)
- PDCD8cytoplasm [cytosol]: level 1 if S_278 = 1 and S_303 = 1; otherwise 0
   inputs: PDCD8mitochondria [cytosol] (activates), tBID [cytosol] (activates)
- NFKB2p100_NFKB2p100cytoplasm [cytosol]: level 1 if S_11 = 1 and S_102 = 1; otherwise 0
   inputs: IKBKG_CHUK_IKBKB [cytosol] (activates), NFKB2p100 [cytosol] (activates)
- TLR9_MYD88_TRAF6_IRF5 [cytosol]: level 1 if S_1 = 1 and S_80 = 1 and S_149 = 1 and not (S_170 = 1); otherwise 0
   inputs: IRF5 [cytosol] (inhibits), TLR9_TLR9 [cytosol] (activates), TRAF6 [cytosol] (activates), MYD88 [cytosol] (activates)
- CYBBgene [cytosol]: level 1 if S_139 = 1 and S_261 = 1; otherwise 0
   inputs: IRF8 [cytosol] (activates), SPI1 [cytosol] (activates)
- IRF1_IRF1cytoplasm [cytosol]: level 1 if S_290 = 1; otherwise 0
   inputs: IRF1cytoplasm [cytosol] (activates)
- CCL5gene [cytosol]: level 1 if S_66 = 1; otherwise 0
   inputs: IRF1_IRF1nucleus [cytosol] (activates)
- HTRA2cytoplasm [cytosol]: level 1 if S_278 = 1 and S_200 = 1; otherwise 0
   inputs: tBID [cytosol] (activates), HTRA2mitochondria [cytosol] (activates)
- NFKB1_p50 [cytosol]: level 1 if S_113 = 1; otherwise 0
   inputs: RELA_NFKB1_Activator [extracellular] (activates)
- TLR1_TLR2 [cytosol]: level 1 if S_110 = 1; otherwise 0
   inputs: Triacyl_Lipopeptides [cytosol] (activates)
- CIITAgene [cytosol]: level 1 if S_78 = 1 or S_66 = 1; otherwise 0
   inputs: IRF1_IRF1nucleus [cytosol] (activates), IRF2 [cytosol] (activates)
- TLR9_MYD88_IRAK1_IRAK4_TRAF6 [cytosol]: level 1 if S_311 = 1 and S_80 = 1; otherwise 0
   inputs: TRAF6 [cytosol] (activates), TLR9_MYD88_IRAK1_IRAK4 [cytosol] (activates)
- Viral_Bacterial_CpG [cytosol]: level 1 if S_120 = 1 or S_121 = 1; otherwise 0
   inputs: Bacteria [extracellular] (activates), Virus [extracellular] (activates)
- EIF2AK2_PRKRA [cytosol]: level 1 if S_182 = 1 and S_203 = 1; otherwise 0
   inputs: EIF2AK2cytoplasm [cytosol] (activates), PRKRA [cytosol] (activates)
- BID [cytosol]: level 1 if S_305 = 1; otherwise 0
   inputs: External_Activator [extracellular] (activates)
- TRAF1gene [cytosol]: level 1 if S_117 = 1; otherwise 0
   inputs: RELAp65_NFBK1p50nucleus [cytosol] (activates)
- IFNB1gene [cytosol]: level 1 if S_173 = 1 or S_10 = 1 or S_39 = 1 or S_169 = 1 or S_117 = 1 and S_10 = 1 and S_166 = 1 and S_54 = 1 and S_122 = 1 or S_66 = 1; otherwise 0
   inputs: ISGF3nucleus [cytosol] (activates), IRF1_IRF1nucleus [cytosol] (activates), IRF3_IRF3nucleus [cytosol] (activates), IRF5_IRF5nucleus [cytosol] (activates), CBP [cytosol] (activates), IRF3_IRF7nucleus [cytosol] (activates), ATF2 [cytosol] (activates), STAT1_STAT1nucleus_p2 [cytosol] (activates), RELAp65_NFBK1p50nucleus [cytosol] (activates), IRF2 [cytosol] (inhibits)
- TNFSF10_TNFSF10B [cytosol]: level 1 if S_165 = 1 and S_202 = 1; otherwise 0
   inputs: TNFRSF10B [cytosol] (activates), TNFSF10 [extracellular] (activates)
- IFNAR [cytosol]: level 1 if S_198 = 1 and S_72 = 1 and S_301 = 1 and S_187 = 1 and S_23 = 1 or S_60 = 1 and S_72 = 1 and S_301 = 1 and S_187 = 1 and S_23 = 1; otherwise 0
   inputs: JAK1 [cytosol] (activates), TYK2 [cytosol] (activates), IFNAR2 [cytosol] (activates), IFNB1 [extracellular] (activates), IFNAR1 [cytosol] (activates), IFNA [extracellular] (activates)
- ICAM1gene [cytosol]: level 1 if S_169 = 1; otherwise 0
   inputs: STAT1_STAT1nucleus_p2 [cytosol] (activates)
- TRAF3 [cytosol]: level 1 if S_305 = 1; otherwise 0
   inputs: External_Activator [extracellular] (activates)
- CXCL9gene [cytosol]: level 1 if S_169 = 1; otherwise 0
   inputs: STAT1_STAT1nucleus_p2 [cytosol] (activates)
- BIRC4cytoplasm [cytosol]: level 1 if not (S_167 = 1 or S_238 = 1); otherwise 0
   inputs: DIABLOcytoplasm [cytosol] (inhibits), HTRA2cytoplasm [cytosol] (inhibits)
- ENDOGcytoplasm [cytosol]: level 1 if S_278 = 1 and S_126 = 1; otherwise 0
   inputs: tBID [cytosol] (activates), ENDOGmitochondria [cytosol] (activates)
- HLA_Bgene [cytosol]: level 1 if S_139 = 1; otherwise 0
   inputs: IRF8 [cytosol] (activates), IRF2 [cytosol] (inhibits)
- BCL2L1mitochondria [cytosol]: level 1 if S_315 = 1; otherwise 0
   inputs: Mitochondrial_Activator [extracellular] (activates)
- Diacyl_Lipopeptides [cytosol]: level 1 if S_121 = 1; otherwise 0
   inputs: Bacteria [extracellular] (activates)
- CYCScytoplasm [cytosol]: level 1 if S_147 = 1 and (S_70 = 1 or S_278 = 1 or S_263 = 1); otherwise 0
   inputs: CYCSmytochondria [cytosol] (activates), BAK1 [cytosol] (activates), tBID [cytosol] (activates), BAX [cytosol] (activates)
- CASP4 [cytosol]: level 1 if S_111 = 1; otherwise 0
   inputs: ProCASP4 [cytosol] (activates)
- SPI1 [cytosol]: level 1 if S_305 = 1; otherwise 0
   inputs: External_Activator [extracellular] (activates)
- BAX [cytosol]: level 1 if S_315 = 1; otherwise 0
   inputs: Mitochondrial_Activator [extracellular] (activates)
- RPS6KA5 [cytosol]: level 1 if S_305 = 1; otherwise 0
   inputs: External_Activator [extracellular] (activates)
- TLR3_TICAM1_TICAM2_RIPK1_RIPK3 [cytosol]: level 1 if S_160 = 1 and S_133 = 1; otherwise 0
   inputs: TLR3_TICAM1_TICAM2_RIPK1 [cytosol] (activates), RIPK3 [cytosol] (activates)
- TLR3_TLR3 [cytosol]: level 1 if S_20 = 1 and S_302 = 1; otherwise 0
   inputs: dsRNA [cytosol] (activates), TLR3 [cytosol] (activates)
- SP100gene [cytosol]: level 1 if S_39 = 1; otherwise 0
   inputs: IRF5_IRF5nucleus [cytosol] (activates)
- TLR4_TICAM1_TICAM2 [cytosol]: level 1 if S_224 = 1 and S_38 = 1 and S_225 = 1; otherwise 0
   inputs: TICAM1 [cytosol] (activates), TICAM2 [cytosol] (activates), TLR4 [cytosol] (activates)
- CASP7nucleus [cytosol]: level 1 if S_207 = 1; otherwise 0
   inputs: CASP7cytoplasm [cytosol] (activates)
- CKII [cytosol]: level 1 if S_273 = 1; otherwise 0
   inputs: IRF1_IRF1_Activator [extracellular] (activates)
- ILIB_IL1R1_MYD88_IRAK1_IRAK4 [cytosol]: level 1 if S_318 = 1 and S_69 = 1 and S_137 = 1 and S_149 = 1; otherwise 0
   inputs: ILIB_IL1R1 [cytosol] (activates), IRAK4 [cytosol] (activates), IRAK1 [cytosol] (activates), MYD88 [cytosol] (activates)
- TIRAP [cytosol]: level 1 if S_305 = 1; otherwise 0
   inputs: External_Activator [extracellular] (activates)
- SOCS1 [cytosol]: level 1 if S_305 = 1; otherwise 0
   inputs: External_Activator [extracellular] (activates)
- CASP6cytoplasm [cytosol]: level 1 if S_59 = 1 and S_201 = 1; otherwise 0
   inputs: CASP9 [cytosol] (activates), ProCASP6 [cytosol] (activates)
- PDCD8nucleus [cytosol]: level 1 if S_232 = 1; otherwise 0
   inputs: PDCD8cytoplasm [cytosol] (activates)
- tBID [cytosol]: level 1 if S_245 = 1 and (S_45 = 1 or S_9 = 1); otherwise 0
   inputs: BID [cytosol] (activates), CASP8 [cytosol] (activates), CASP2 [cytosol] (activates)
- GAS2 [cytosol]: level 1 if S_305 = 1; otherwise 0
   inputs: External_Activator [extracellular] (activates)
- PSMB9gene [cytosol]: level 1 if S_66 = 1 or S_78 = 1; otherwise 0
   inputs: IRF1_IRF1nucleus [cytosol] (activates), IRF2 [cytosol] (activates)
- RELAp65_NFKB1p50cytoplasm [cytosol]: level 1 if S_7 = 1 and (S_229 = 1 or S_297 = 1 or S_33 = 1 or S_212 = 1 or S_264 = 1 or S_17 = 1); otherwise 0
   inputs: CHUK [cytosol] (activates), MAP3K7 [cytosol] (activates), IKBKB [cytosol] (activates), NFKBIA_RELAp65_NFKB1p50 [cytosol] (activates), PRKCZ [cytosol] (activates), RPS6KA5 [cytosol] (activates), TBK1 [cytosol] (activates)
- PRKCD [cytosol]: level 1 if S_305 = 1; otherwise 0
   inputs: External_Activator [extracellular] (activates)
- BCL3_NFKB2p52_NFKB2p52 [cytosol]: level 1 if S_131 = 1 and S_196 = 1; otherwise 0
   inputs: BCL3 [cytosol] (activates), NFKB2p52_NFKB2p52nucleus [cytosol] (activates)
- TNFSF10gene [cytosol]: level 1 if S_66 = 1 or S_39 = 1; otherwise 0
   inputs: IRF1_IRF1nucleus [cytosol] (activates), IRF5_IRF5nucleus [cytosol] (activates)
- TNFRSF10Bgene [cytosol]: level 1 if S_230 = 1; otherwise 0
   inputs: TP53nucleus [cytosol] (activates)
- BAG4 [cytosol]: level 1 if S_305 = 1 or S_31 = 1; otherwise 0
   inputs: TNF_BAG4_TNFRSF1A [cytosol] (activates), External_Activator [extracellular] (activates)
- TLR5_MYD88_IRAK1_IRAK4 [cytosol]: level 1 if S_67 = 1 and S_69 = 1 and S_137 = 1 and S_149 = 1; otherwise 0
   inputs: IRAK4 [cytosol] (activates), TLR5_TLR5 [cytosol] (activates), IRAK1 [cytosol] (activates), MYD88 [cytosol] (activates)
- TLR9 [cytosol]: level 1 if S_305 = 1; otherwise 0
   inputs: External_Activator [extracellular] (activates)
- TLR3_TICAM1_TICAM2_TRAF6 [cytosol]: level 1 if S_12 = 1 and S_80 = 1; otherwise 0
   inputs: TLR3_TICAM1_TICAM2 [cytosol] (activates), TRAF6 [cytosol] (activates)
- IRF1cytoplasm [cytosol]: level 1 if S_313 = 1 or S_49 = 1 or S_271 = 1; otherwise 0
   inputs: PKC [cytosol] (activates), CKII [cytosol] (activates), PKA [cytosol] (activates)
- ProCASP3 [cytosol]: level 1 if S_255 = 1; otherwise 0
   inputs: CASP3_Activator [extracellular] (activates)
- G1P3gene [cytosol]: level 1 if S_139 = 1; otherwise 0
   inputs: IRF8 [cytosol] (activates)
- STAT1_STAT1_IRF9cytoplasm [cytosol]: level 1 if S_156 = 1 and S_81 = 1; otherwise 0
   inputs: IRF9 [cytosol] (activates), STAT1 [cytosol] (activates)
- NFKB2p100_RELBcytoplasm [cytosol]: level 1 if S_11 = 1 and S_125 = 1 and S_41 = 1; otherwise 0
   inputs: RELB [cytosol] (activates), CHUK_CHUK [cytosol] (activates), NFKB2p100 [cytosol] (activates)
- PDCD8_HSPA1A [cytosol]: level 1 if S_232 = 1 and S_209 = 1; otherwise 0
   inputs: HSPA1A [cytosol] (activates), PDCD8cytoplasm [cytosol] (activates)
- Apoptosome [cytosol]: level 1 if S_298 = 1 and S_201 = 1; otherwise 0
   inputs: APAF1_CYCS [cytosol] (activates), CASP9 [cytosol] (activates)
- MAP3K7 [cytosol]: level 1 if S_305 = 1; otherwise 0
   inputs: External_Activator [extracellular] (activates)
- APAF1_CYCS [cytosol]: level 1 if S_26 = 1 and S_259 = 1; otherwise 0
   inputs: CYCScytoplasm [cytosol] (activates), APAF1 [cytosol] (activates)
- ProCASP7 [cytosol]: level 1 if S_262 = 1; otherwise 0
   inputs: CASP7_Activator [extracellular] (activates)
- RIPK1 [cytosol]: level 1 if S_305 = 1; otherwise 0
   inputs: External_Activator [extracellular] (activates)
- TYK2 [cytosol]: level 1 if S_305 = 1; otherwise 0
   inputs: External_Activator [extracellular] (activates)
- TLR3 [cytosol]: level 1 if S_305 = 1; otherwise 0
   inputs: External_Activator [extracellular] (activates)
- PDCD8mitochondria [cytosol]: level 1 if S_315 = 1; otherwise 0
   inputs: Mitochondrial_Activator [extracellular] (activates)
- IKBKG [cytosol]: level 1 if S_305 = 1; otherwise 0
   inputs: External_Activator [extracellular] (activates)
- CASP10 [cytosol]: level 1 if S_193 = 1 and S_127 = 1; otherwise 0
   inputs: TNF_TNFRSF1A_FADD_TRADD [cytosol] (activates), ProCASP10 [cytosol] (activates)
- IRF3_IRF5cytoplasm [cytosol]: level 1 if S_170 = 1; otherwise 0
   inputs: IRF5 [cytosol] (activates)
- TLR2_TLR6_TOLLIP_MYD88_IRAK1_IRAK4_TRAF6 [cytosol]: level 1 if S_171 = 1 and S_80 = 1; otherwise 0
   inputs: TRAF6 [cytosol] (activates), TLR2_TLR6_TOLLIP_MYD88_IRAK1_IRAK4 [cytosol] (activates)
- TNFRSF17 [cytosol]: level 1 if S_305 = 1; otherwise 0
   inputs: External_Activator [extracellular] (activates)
- IRF2gene [cytosol]: level 1 if S_66 = 1; otherwise 0
   inputs: IRF1_IRF1nucleus [cytosol] (activates)
- TLR9_MYD88_IRAK1_IRAK4 [cytosol]: level 1 if S_1 = 1 and S_69 = 1 and S_137 = 1 and S_149 = 1; otherwise 0
   inputs: TLR9_TLR9 [cytosol] (activates), IRAK4 [cytosol] (activates), IRAK1 [cytosol] (activates), MYD88 [cytosol] (activates)
- GBP1gene [cytosol]: level 1 if S_66 = 1 or S_78 = 1; otherwise 0
   inputs: IRF1_IRF1nucleus [cytosol] (activates), IRF2 [cytosol] (activates)
- PKA [cytosol]: level 1 if S_273 = 1; otherwise 0
   inputs: IRF1_IRF1_Activator [extracellular] (activates)
- RIPK1gene [cytosol]: level 1 if S_39 = 1; otherwise 0
   inputs: IRF5_IRF5nucleus [cytosol] (activates)
- IRF3 [cytosol]: level 1 if S_44 = 1 or S_15 = 1; otherwise 0
   inputs: IKBKE_TBK1 [cytosol] (activates), TLR3_TICAM1_TICAM2_TBK1 [cytosol] (activates)
- Fragmented_DNAcytoplasm [cytosol]: level 1 if S_179 = 1; otherwise 0
   inputs: DNA_Fragmentation [cytosol] (activates)
- ILIB_IL1R1 [cytosol]: level 1 if S_265 = 1 and S_130 = 1; otherwise 0
   inputs: IL1R1 [cytosol] (activates), ILIB [extracellular] (activates)
- FASLGgene [cytosol]: level 1 if S_230 = 1 or S_66 = 1; otherwise 0
   inputs: TP53nucleus [cytosol] (activates), IRF1_IRF1nucleus [cytosol] (activates)
- MDM2gene [cytosol]: level 1 if S_230 = 1; otherwise 0
   inputs: TP53nucleus [cytosol] (activates)
- PRKRAgene [cytosol]: level 1 if S_39 = 1; otherwise 0
   inputs: IRF5_IRF5nucleus [cytosol] (activates)